Curated model of A. baumannii ATCC 19606 (BioModels MODEL2406250008): Histidine metabolism
Organism: Acinetobacter baumannii ATCC 19606 = CIP 70.34 = JCM 6841
15 reactions and 21 genes.

- 5-Phospho-alpha-D-ribose 1-diphosphate + ATP => Diphosphate + 1-(5-Phospho-D-ribosyl)-ATP in the cytoplasm. 1-(5-phospho-D-ribosyl)-ATP:diphosphate phospho-alpha-D-ribosyl-transferase (EC 2.4.2.17), encoded by PROKKA_03430 or PROKKA_00512.
- 1-(5-Phospho-D-ribosyl)-ATP + H2O => Diphosphate + Phosphoribosyl-AMP in the cytoplasm. Phosphoribosyl-ATP pyrophosphohydrolase (EC 3.6.1.31), encoded by PROKKA_00780.
- Phosphoribosyl-AMP + H2O => 5-(5-Phospho-D-ribosylaminoformimino)-1-(5-phosphoribosyl)-imidazole-4-carboxamide in the cytoplasm. 1-(5-phospho-D-ribosyl)-AMP 1,6-hydrolase (EC 3.5.4.19), encoded by PROKKA_00780.
- 5-(5-Phospho-D-ribosylaminoformimino)-1-(5-phosphoribosyl)-imidazole-4-carboxamide => N-(5'-Phospho-D-1'-ribulosylformimino)-5-amino-1-(5''-phospho-D-ribosyl)-4-imidazolecarboxamide in the cytoplasm. N-(5'-phospho-D-ribosylformimino)-5-amino-1- (5''-phospho-D-ribosyl)-4-imidazolecarboxamide ketol-isomerase (EC 5.3.1.16), encoded by PROKKA_01405.
- N-(5'-Phospho-D-1'-ribulosylformimino)-5-amino-1-(5''-phospho-D-ribosyl)-4-imidazolecarboxamide + L-Glutamine => L-Glutamate + 1-(5'-Phosphoribosyl)-5-amino-4-imidazolecarboxamide + D-erythro-1-(Imidazol-4-yl)glycerol 3-phosphate in the cytoplasm. imidazole glycerol phosphate synthase OR glutamine amidotransferase (EC 2.4.2.-, 4.1.3.-), encoded by PROKKA_01399 or PROKKA_01408.
- 3-(Imidazol-4-yl)-2-oxopropyl phosphate + L-Glutamate => 2-Oxoglutarate + L-Histidinol phosphate + H+ in the cytoplasm. 5-Amino-2-oxopentanoate:2-oxoglutarate aminotransferase (EC 2.6.1.9), encoded by PROKKA_00510.
- L-Histidinol phosphate + H2O => Orthophosphate + L-Histidinol in the cytoplasm. L-Histidinol-phosphate phosphohydrolase (EC 3.1.3.15), no gene assigned.
- D-erythro-1-(Imidazol-4-yl)glycerol 3-phosphate => 3-(Imidazol-4-yl)-2-oxopropyl phosphate + H2O in the cytoplasm. D-erythro-1-(Imidazol-4-yl)glycerol 3-phosphate hydro-lyase (EC 4.2.1.19), encoded by PROKKA_01409.
- L-Histidine => Histamine + CO2 in the cytoplasm. L-histidine carboxy-lyase (histamine-forming) (EC 4.1.1.22, 4.1.1.28), encoded by PROKKA_02173.
- L-Histidine => Urocanate + Ammonia in the cytoplasm. L-histidine ammonia-lyase (urocanate-forming) (EC 4.3.1.3), encoded by PROKKA_01300.
- Urocanate + H2O => 4-Imidazolone-5-propanoate in the cytoplasm. 4,5-Dihydro-4-oxo-5-imidazolepropanoate hydro-lyase (EC 4.2.1.49), encoded by PROKKA_01301.
- Oxygen + 4-Imidazolone-5-propanoate + H2O => Hydantoin-5-propionate + Hydrogen peroxide in the cytoplasm. 4-Imidazolone-5-propanoate:oxygen oxidoreductase (EC 1.14.13.-, 1.17.3.2), encoded by PROKKA_03359 or PROKKA_01255 or PROKKA_01589 or PROKKA_03352.
- 4-Imidazolone-5-propanoate + H2O => N-Formimino-L-glutamate in the cytoplasm. 4-Imidazolone-5-propanoate amidohydrolase (EC 3.5.2.7), encoded by PROKKA_01298.
- N-Formimino-L-glutamate + H2O => L-Glutamate + Formamide in the cytoplasm. N-Formimino-L-glutamate formiminohydrolase (EC 3.5.3.8), encoded by PROKKA_01297.
- Imidazole-4-acetaldehyde + NAD+ + H2O => Imidazole-4-acetate + NADH + H+ in the cytoplasm. Imidazole acetaldehyde:NAD+ oxidoreductase (EC 1.2.1.3), encoded by PROKKA_03701 or PROKKA_02119 or PROKKA_02541 or PROKKA_00219.

Genes: PROKKA_03359, PROKKA_01255, PROKKA_01589, PROKKA_03352, PROKKA_03430, PROKKA_00512, PROKKA_02173, PROKKA_01300, PROKKA_01297, PROKKA_01298, PROKKA_01301, PROKKA_00510, PROKKA_01409, PROKKA_00780, PROKKA_03701, PROKKA_02119, PROKKA_02541, PROKKA_00219, PROKKA_01399, PROKKA_01408, PROKKA_01405